A compound

Properties:
  Formula: C11H16N2
  Exact mass: 176.1313
  Mol weight: 176.26

Classification:
  Narcotics and psychotropics in Japan [br08308.html] > Narcotics by Cabinet Order Article 1 (163 substances)

The compound described above: 1-Benzylpiperazine
KEGG compound C22780
Also called: BZP

Cross-references:
  CAS: 2759-28-6
  PubChem: 497620135
